A mathematical model (Saccharomyces cerevisiae)

179. leucine transaminase: 4-methyl-2-oxopentanoate [intracellular] [intracellular] + L-glutamate [intracellular] [intracellular] <=> 2-oxoglutarate [intracellular] [intracellular] + L-leucine [intracellular] [intracellular]
   modifiers: 2-oxoglutarate [intracellular] [intracellular], 4-methyl-2-oxopentanoate [intracellular] [intracellular], L-glutamate [intracellular] [intracellular], L-leucine [intracellular] [intracellular]
   rate = intracellular * function_179(Keq_r_0674, Vmax_r_0674, intracellular, kmp_s_0185r_0674, kmp_s_0925r_0674, kms_s_0297r_0674, kms_s_0899r_0674, s_0185, s_0297, s_0899, s_0925)
   with Keq_r_0674 = 1.1, Vmax_r_0674 = 1.0703, kmp_s_0185r_0674 = 0.549, kmp_s_0925r_0674 = 0.549, kms_s_0297r_0674 = 0.549, kms_s_0899r_0674 = 0.549
   GENE_ASSOCIATION:YJR148W or YHR208W
180. malate dehydrogenase: H+ [intracellular] [intracellular] + NADH [intracellular] [intracellular] + oxaloacetate(2-) [intracellular] [intracellular] <=> (S)-malate(2-) [intracellular] [intracellular] + NAD(+) [intracellular] [intracellular]
   modifiers: (S)-malate(2-) [intracellular] [intracellular], H+ [intracellular] [intracellular], NAD(+) [intracellular] [intracellular], NADH [intracellular] [intracellular], oxaloacetate(2-) [intracellular] [intracellular]
   rate = intracellular * function_180(Keq_r_0688, Vmax_r_0688, intracellular, kmp_s_0069r_0688, kmp_s_1082r_0688, kms_s_0763_br_0688, kms_s_1087r_0688, kms_s_1156r_0688, s_0069, s_0763_b, s_1082, s_1087, s_1156)
   with Keq_r_0688 = 34.7263, Vmax_r_0688 = 4.58593, kmp_s_0069r_0688 = 0.549, kmp_s_1082r_0688 = 1.50326, kms_s_0763_br_0688 = 0.549, kms_s_1087r_0688 = 0.0867353, kms_s_1156r_0688 = 0.549
   GENE_ASSOCIATION:YOL126C or YKL085W or YDL078C
181. mannose-1-phosphate guanylyltransferase: D-mannose 1-phosphate [intracellular] [intracellular] + GTP [intracellular] [intracellular] + H+ [intracellular] [intracellular] <=> diphosphate [intracellular] [intracellular] + GDP-alpha-D-mannose [intracellular] [intracellular]
   modifiers: D-mannose 1-phosphate [intracellular] [intracellular], diphosphate [intracellular] [intracellular], GDP-alpha-D-mannose [intracellular] [intracellular], GTP [intracellular] [intracellular], H+ [intracellular] [intracellular]
   rate = intracellular * function_181(Keq_r_0697, Vmax_r_0697, intracellular, kmp_s_0605r_0697, kmp_s_0710r_0697, kms_s_0553r_0697, kms_s_0755r_0697, kms_s_0763_br_0697, s_0553, s_0605, s_0710, s_0755, s_0763_b)
   with Keq_r_0697 = 2.00364, Vmax_r_0697 = 5.51762, kmp_s_0605r_0697 = 0.549, kmp_s_0710r_0697 = 0.549, kms_s_0553r_0697 = 0.549, kms_s_0755r_0697 = 0.549, kms_s_0763_br_0697 = 0.549
   GENE_ASSOCIATION:YDL055C
182. mannose-6-phosphate isomerase: D-fructose 6-phosphate [intracellular] [intracellular] <=> D-mannose 6-phosphate [intracellular] [intracellular]
   modifiers: D-fructose 6-phosphate [intracellular] [intracellular], D-mannose 6-phosphate [intracellular] [intracellular]
   rate = intracellular * function_182(Keq_r_0698, Vmax_r_0698, intracellular, kmp_s_0554r_0698, kms_s_0539r_0698, s_0539, s_0554)
   with Keq_r_0698 = 5.77591, Vmax_r_0698 = 1.5048, kmp_s_0554r_0698 = 0.549, kms_s_0539r_0698 = 0.104555
   GENE_ASSOCIATION:YER003C
183. methenyltetrahydrifikate cyclohydrolase: (6R)-5,10-methenyltetrahydrofolic acid [intracellular] [intracellular] + water [intracellular] [intracellular] <=> 10-formyltetrahydrofolic acid [intracellular] [intracellular] + H+ [intracellular] [intracellular]
   modifiers: (6R)-5,10-methenyltetrahydrofolic acid [intracellular] [intracellular], 10-formyltetrahydrofolic acid [intracellular] [intracellular], H+ [intracellular] [intracellular], water [intracellular] [intracellular]
   rate = intracellular * function_183(Keq_r_0699, Vmax_r_0699, intracellular, kmp_s_0122r_0699, kmp_s_0763_br_0699, kms_s_0015r_0699, kms_s_1434_br_0699, s_0015, s_0122, s_0763_b, s_1434_b)
   with Keq_r_0699 = 1.1, Vmax_r_0699 = 1.2166, kmp_s_0122r_0699 = 0.549, kmp_s_0763_br_0699 = 0.549, kms_s_0015r_0699 = 0.549, kms_s_1434_br_0699 = 0.549
   GENE_ASSOCIATION:YBR084W or YGR204W
184. methionine adenosyltransferase: ATP [intracellular] [intracellular] + L-methionine [intracellular] [intracellular] + water [intracellular] [intracellular] <=> diphosphate [intracellular] [intracellular] + phosphate [intracellular] [intracellular] + S-adenosyl-L-methionine [intracellular] [intracellular]
   modifiers: ATP [intracellular] [intracellular], diphosphate [intracellular] [intracellular], L-methionine [intracellular] [intracellular], phosphate [intracellular] [intracellular], S-adenosyl-L-methionine [intracellular] [intracellular], water [intracellular] [intracellular]
   rate = intracellular * function_184(Keq_r_0701, Vmax_r_0701, intracellular, kmp_s_0605r_0701, kmp_s_1207r_0701, kmp_s_1293r_0701, kms_s_0446r_0701, kms_s_0933r_0701, kms_s_1434_br_0701, s_0446, s_0605, s_0933, s_1207, s_1293, s_1434_b)
   with Keq_r_0701 = 0.552982, Vmax_r_0701 = 0.141075, kmp_s_0605r_0701 = 0.549, kmp_s_1207r_0701 = 0.549, kmp_s_1293r_0701 = 0.549, kms_s_0446r_0701 = 1.09208, kms_s_0933r_0701 = 0.549, kms_s_1434_br_0701 = 0.549
   GENE_ASSOCIATION:(YDR502C or YLR180W)
185. methionine synthase: 5-methyltetrahydrofolate(2-) [intracellular] [intracellular] + L-homocysteine [intracellular] [intracellular] <=> 5,6,7,8-tetrahydrofolic acid [intracellular] [intracellular] + H+ [intracellular] [intracellular] + L-methionine [intracellular] [intracellular]
   modifiers: 5,6,7,8-tetrahydrofolic acid [intracellular] [intracellular], 5-methyltetrahydrofolate(2-) [intracellular] [intracellular], H+ [intracellular] [intracellular], L-homocysteine [intracellular] [intracellular], L-methionine [intracellular] [intracellular]
   rate = intracellular * function_185(Keq_r_0702, Vmax_r_0702, intracellular, kmp_s_0309r_0702, kmp_s_0763_br_0702, kmp_s_0933r_0702, kms_s_0328r_0702, kms_s_0917r_0702, s_0309, s_0328, s_0763_b, s_0917, s_0933)
   with Keq_r_0702 = 0.6039, Vmax_r_0702 = 0.439228, kmp_s_0309r_0702 = 0.549, kmp_s_0763_br_0702 = 0.549, kmp_s_0933r_0702 = 0.549, kms_s_0328r_0702 = 0.549, kms_s_0917r_0702 = 0.549
   GENE_ASSOCIATION:YER091C
186. methylenetetrahydrofolate dehydrogenase (NADP): 5,10-methylenetetrahydrofolate(2-) [intracellular] [intracellular] + NADP(+) [intracellular] [intracellular] <=> (6R)-5,10-methenyltetrahydrofolic acid [intracellular] [intracellular] + NADPH [intracellular] [intracellular]
   modifiers: (6R)-5,10-methenyltetrahydrofolic acid [intracellular] [intracellular], 5,10-methylenetetrahydrofolate(2-) [intracellular] [intracellular], NADP(+) [intracellular] [intracellular], NADPH [intracellular] [intracellular]
   rate = intracellular * function_186(Keq_r_0707, Vmax_r_0707, intracellular, kmp_s_0015r_0707, kmp_s_1096r_0707, kms_s_0307r_0707, kms_s_1091r_0707, s_0015, s_0307, s_1091, s_1096)
   with Keq_r_0707 = 1.1, Vmax_r_0707 = 1.2166, kmp_s_0015r_0707 = 0.549, kmp_s_1096r_0707 = 0.549, kms_s_0307r_0707 = 0.549, kms_s_1091r_0707 = 0.549
   GENE_ASSOCIATION:YGR204W or YBR084W
187. mevalonate kinase (ctp): (R)-mevalonate [intracellular] [intracellular] + CTP [intracellular] [intracellular] <=> (R)-5-phosphomevalonic acid [intracellular] [intracellular] + CDP [intracellular] [intracellular] + H+ [intracellular] [intracellular]
   modifiers: (R)-5-phosphomevalonic acid [intracellular] [intracellular], (R)-mevalonate [intracellular] [intracellular], CDP [intracellular] [intracellular], CTP [intracellular] [intracellular], H+ [intracellular] [intracellular]
   rate = intracellular * function_187(Keq_r_0712, Vmax_r_0712, intracellular, kmp_s_0022r_0712, kmp_s_0481r_0712, kmp_s_0763_br_0712, kms_s_0031r_0712, kms_s_0521r_0712, s_0022, s_0031, s_0481, s_0521, s_0763_b)
   with Keq_r_0712 = 0.6039, Vmax_r_0712 = 0.275879, kmp_s_0022r_0712 = 0.549, kmp_s_0481r_0712 = 0.549, kmp_s_0763_br_0712 = 0.549, kms_s_0031r_0712 = 0.549, kms_s_0521r_0712 = 0.549
   GENE_ASSOCIATION:YMR208W
188. mevalonate pyrophoshate decarboxylase: (R)-5-diphosphomevalonic acid [intracellular] [intracellular] + ATP [intracellular] [intracellular] <=> ADP [intracellular] [intracellular] + carbon dioxide [intracellular] [intracellular] + isopentenyl diphosphate [intracellular] [intracellular] + phosphate [intracellular] [intracellular]
   modifiers: (R)-5-diphosphomevalonic acid [intracellular] [intracellular], ADP [intracellular] [intracellular], ATP [intracellular] [intracellular], carbon dioxide [intracellular] [intracellular], isopentenyl diphosphate [intracellular] [intracellular], phosphate [intracellular] [intracellular]
   rate = intracellular * function_188(Keq_r_0715, Vmax_r_0715, intracellular, kmp_s_0400r_0715, kmp_s_0470r_0715, kmp_s_0850r_0715, kmp_s_1207r_0715, kms_s_0021r_0715, kms_s_0446r_0715, s_0021, s_0400, s_0446, s_0470, s_0850, s_1207)
   with Keq_r_0715 = 0.950614, Vmax_r_0715 = 0.476517, kmp_s_0400r_0715 = 1.71907, kmp_s_0470r_0715 = 1, kmp_s_0850r_0715 = 0.549, kmp_s_1207r_0715 = 0.549, kms_s_0021r_0715 = 0.549, kms_s_0446r_0715 = 1.09208
   GENE_ASSOCIATION:YNR043W
189. microsomal beta-keto-reductase: (S)-3-hydroxyhexacosanoyl-CoA [intracellular] [intracellular] + NADP(+) [intracellular] [intracellular] <=> 3-oxohexacosanoyl-CoA [intracellular] [intracellular] + H+ [intracellular] [intracellular] + NADPH [intracellular] [intracellular]
   modifiers: (S)-3-hydroxyhexacosanoyl-CoA [intracellular] [intracellular], 3-oxohexacosanoyl-CoA [intracellular] [intracellular], H+ [intracellular] [intracellular], NADP(+) [intracellular] [intracellular], NADPH [intracellular] [intracellular]
   rate = intracellular * function_189(Keq_r_0719, Vmax_r_0719, intracellular, kmp_s_0247r_0719, kmp_s_0763_br_0719, kmp_s_1096r_0719, kms_s_0046r_0719, kms_s_1091r_0719, s_0046, s_0247, s_0763_b, s_1091, s_1096)
   with Keq_r_0719 = 0.6039, Vmax_r_0719 = 3.30329, kmp_s_0247r_0719 = 0.549, kmp_s_0763_br_0719 = 0.549, kmp_s_1096r_0719 = 0.549, kms_s_0046r_0719 = 0.549, kms_s_1091r_0719 = 0.549
   GENE_ASSOCIATION:YBR159W
190. microsomal beta-keto-reductase_2: (S)-3-hydroxypalmitoyl-CoA [intracellular] [intracellular] + NADP(+) [intracellular] [intracellular] <=> 3-oxopalmitoyl-CoA [intracellular] [intracellular] + H+ [intracellular] [intracellular] + NADPH [intracellular] [intracellular]
   modifiers: (S)-3-hydroxypalmitoyl-CoA [intracellular] [intracellular], 3-oxopalmitoyl-CoA [intracellular] [intracellular], H+ [intracellular] [intracellular], NADP(+) [intracellular] [intracellular], NADPH [intracellular] [intracellular]
   rate = intracellular * function_190(Keq_r_0720, Vmax_r_0720, intracellular, kmp_s_0257r_0720, kmp_s_0763_br_0720, kmp_s_1096r_0720, kms_s_0052r_0720, kms_s_1091r_0720, s_0052, s_0257, s_0763_b, s_1091, s_1096)
   with Keq_r_0720 = 0.6039, Vmax_r_0720 = 3.30329, kmp_s_0257r_0720 = 0.549, kmp_s_0763_br_0720 = 0.549, kmp_s_1096r_0720 = 0.549, kms_s_0052r_0720 = 0.549, kms_s_1091r_0720 = 0.549
   GENE_ASSOCIATION:YBR159W
191. microsomal beta-keto-reductase_3: 3-hydroxyoctadecanoyl-CoA [intracellular] [intracellular] + NADP(+) [intracellular] [intracellular] <=> 3-oxooctadecanoyl-CoA [intracellular] [intracellular] + H+ [intracellular] [intracellular] + NADPH [intracellular] [intracellular]
   modifiers: 3-hydroxyoctadecanoyl-CoA [intracellular] [intracellular], 3-oxooctadecanoyl-CoA [intracellular] [intracellular], H+ [intracellular] [intracellular], NADP(+) [intracellular] [intracellular], NADPH [intracellular] [intracellular]
   rate = intracellular * function_191(Keq_r_0721, Vmax_r_0721, intracellular, kmp_s_0254r_0721, kmp_s_0763_br_0721, kmp_s_1096r_0721, kms_s_0234r_0721, kms_s_1091r_0721, s_0234, s_0254, s_0763_b, s_1091, s_1096)
   with Keq_r_0721 = 0.6039, Vmax_r_0721 = 3.30329, kmp_s_0254r_0721 = 0.549, kmp_s_0763_br_0721 = 0.549, kmp_s_1096r_0721 = 0.549, kms_s_0234r_0721 = 0.549, kms_s_1091r_0721 = 0.549
   GENE_ASSOCIATION:YBR159W
192. microsomal beta-keto-reductase_4: (S)-3-hydroxytetradecanoyl-CoA [intracellular] [intracellular] + NADP(+) [intracellular] [intracellular] <=> 3-oxotetradecanoyl-CoA [intracellular] [intracellular] + H+ [intracellular] [intracellular] + NADPH [intracellular] [intracellular]
   modifiers: (S)-3-hydroxytetradecanoyl-CoA [intracellular] [intracellular], 3-oxotetradecanoyl-CoA [intracellular] [intracellular], H+ [intracellular] [intracellular], NADP(+) [intracellular] [intracellular], NADPH [intracellular] [intracellular]
   rate = intracellular * function_192(Keq_r_0722, Vmax_r_0722, intracellular, kmp_s_0261r_0722, kmp_s_0763_br_0722, kmp_s_1096r_0722, kms_s_0055r_0722, kms_s_1091r_0722, s_0055, s_0261, s_0763_b, s_1091, s_1096)
   with Keq_r_0722 = 0.6039, Vmax_r_0722 = 3.30329, kmp_s_0261r_0722 = 0.549, kmp_s_0763_br_0722 = 0.549, kmp_s_1096r_0722 = 0.549, kms_s_0055r_0722 = 0.549, kms_s_1091r_0722 = 0.549
   GENE_ASSOCIATION:YBR159W
193. MIPC synthase: GDP-alpha-D-mannose [intracellular] [intracellular] + inositol-P-ceramide B [intracellular] [intracellular] <=> mannosylinositol phosphorylceramide [intracellular] [intracellular]
   modifiers: GDP-alpha-D-mannose [intracellular] [intracellular], inositol-P-ceramide B [intracellular] [intracellular], mannosylinositol phosphorylceramide [intracellular] [intracellular]
   rate = intracellular * function_193(Keq_r_0723, Vmax_r_0723, intracellular, kmp_s_1013r_0723, kms_s_0710r_0723, kms_s_0828r_0723, s_0710, s_0828, s_1013)
   with Keq_r_0723 = 2.00364, Vmax_r_0723 = 0.00127051, kmp_s_1013r_0723 = 0.549, kms_s_0710r_0723 = 0.549, kms_s_0828r_0723 = 0.549
   GENE_ASSOCIATION:(YBR036C and YPL057C)
194. myo-inositol 1-phosphatase: 1D-myo-inositol 1-phosphate [intracellular] [intracellular] + water [intracellular] [intracellular] <=> myo-inositol [intracellular] [intracellular] + phosphate [intracellular] [intracellular]
   modifiers: 1D-myo-inositol 1-phosphate [intracellular] [intracellular], myo-inositol [intracellular] [intracellular], phosphate [intracellular] [intracellular], water [intracellular] [intracellular]
   rate = intracellular * function_194(Keq_r_0725, Vmax_r_0725, intracellular, kmp_s_1020r_0725, kmp_s_1207r_0725, kms_s_0128r_0725, kms_s_1434_br_0725, s_0128, s_1020, s_1207, s_1434_b)
   with Keq_r_0725 = 1.1, Vmax_r_0725 = 0.006545, kmp_s_1020r_0725 = 0.549, kmp_s_1207r_0725 = 0.549, kms_s_0128r_0725 = 0.549, kms_s_1434_br_0725 = 0.549
   GENE_ASSOCIATION:(YDR287W or YHR046C)
195. myo-inositol-1-phosphate synthase: aldehydo-D-glucose 6-phosphate [intracellular] [intracellular] <=> 1D-myo-inositol 1-phosphate [intracellular] [intracellular]
   modifiers: 1D-myo-inositol 1-phosphate [intracellular] [intracellular], aldehydo-D-glucose 6-phosphate [intracellular] [intracellular]
   rate = intracellular * function_195(Keq_r_0726, Vmax_r_0726, intracellular, kmp_s_0128r_0726, kms_s_0410r_0726, s_0128, s_0410)
   with Keq_r_0726 = 1.1, Vmax_r_0726 = 0.004323, kmp_s_0128r_0726 = 0.549, kms_s_0410r_0726 = 0.549
   GENE_ASSOCIATION:YJL153C
196. N-acetyl-g-glutamyl-phosphate reductase: H+ [intracellular] [intracellular] + N-acetyl-L-gamma-glutamyl phosphate [intracellular] [intracellular] + NADPH [intracellular] [intracellular] <=> 2-acetamido-5-oxopentanoate [intracellular] [intracellular] + NADP(+) [intracellular] [intracellular] + phosphate [intracellular] [intracellular]
   modifiers: 2-acetamido-5-oxopentanoate [intracellular] [intracellular], H+ [intracellular] [intracellular], N-acetyl-L-gamma-glutamyl phosphate [intracellular] [intracellular], NADP(+) [intracellular] [intracellular], NADPH [intracellular] [intracellular], phosphate [intracellular] [intracellular]
   rate = intracellular * function_196(Keq_r_0728, Vmax_r_0728, intracellular, kmp_s_0149r_0728, kmp_s_1091r_0728, kmp_s_1207r_0728, kms_s_0763_br_0728, kms_s_1070r_0728, kms_s_1096r_0728, s_0149, s_0763_b, s_1070, s_1091, s_1096, s_1207)
   with Keq_r_0728 = 1.1, Vmax_r_0728 = 1.2441, kmp_s_0149r_0728 = 0.549, kmp_s_1091r_0728 = 0.549, kmp_s_1207r_0728 = 0.549, kms_s_0763_br_0728 = 0.549, kms_s_1070r_0728 = 0.549, kms_s_1096r_0728 = 0.549
   GENE_ASSOCIATION:YER069W
197. non-enzymatic reaction: 2-oxaloglutaric acid [intracellular] [intracellular] + H+ [intracellular] [intracellular] <=> 2-oxoadipic acid [intracellular] [intracellular] + carbon dioxide [intracellular] [intracellular]
   modifiers: 2-oxaloglutaric acid [intracellular] [intracellular], 2-oxoadipic acid [intracellular] [intracellular], carbon dioxide [intracellular] [intracellular], H+ [intracellular] [intracellular]
   rate = intracellular * function_197(Keq_r_0765, Vmax_r_0765, intracellular, kmp_s_0181r_0765, kmp_s_0470r_0765, kms_s_0180r_0765, kms_s_0763_br_0765, s_0180, s_0181, s_0470, s_0763_b)
   with Keq_r_0765 = 2.00364, Vmax_r_0765 = 1.0241, kmp_s_0181r_0765 = 0.549, kmp_s_0470r_0765 = 1, kms_s_0180r_0765 = 0.549, kms_s_0763_br_0765 = 0.549
   GENE_ASSOCIATION:
198. nucleoside-diphosphate kinase (ATP:CDP): ADP [intracellular] [intracellular] + CTP [intracellular] [intracellular] <=> ATP [intracellular] [intracellular] + CDP [intracellular] [intracellular]
   modifiers: ADP [intracellular] [intracellular], ATP [intracellular] [intracellular], CDP [intracellular] [intracellular], CTP [intracellular] [intracellular]
   rate = intracellular * function_198(Keq_r_0771, Vmax_r_0771, intracellular, kmp_s_0446r_0771, kmp_s_0481r_0771, kms_s_0400r_0771, kms_s_0521r_0771, s_0400, s_0446, s_0481, s_0521)
   with Keq_r_0771 = 0.698801, Vmax_r_0771 = 0.014553, kmp_s_0446r_0771 = 1.09208, kmp_s_0481r_0771 = 0.549, kms_s_0400r_0771 = 1.71907, kms_s_0521r_0771 = 0.549
   GENE_ASSOCIATION:YKL067W
199. nucleoside-diphosphate kinase (ATP:UDP): ATP [intracellular] [intracellular] + UDP [intracellular] [intracellular] <=> ADP [intracellular] [intracellular] + UTP [intracellular] [intracellular]
   modifiers: ADP [intracellular] [intracellular], ATP [intracellular] [intracellular], UDP [intracellular] [intracellular], UTP [intracellular] [intracellular]
   rate = intracellular * function_199(Keq_r_0779, Vmax_r_0779, intracellular, kmp_s_0400r_0779, kmp_s_1430r_0779, kms_s_0446r_0779, kms_s_1411r_0779, s_0400, s_0446, s_1411, s_1430)
   with Keq_r_0779 = 1.73154, Vmax_r_0779 = 7.3843, kmp_s_0400r_0779 = 1.71907, kmp_s_1430r_0779 = 0.549, kms_s_0446r_0779 = 1.09208, kms_s_1411r_0779 = 0.549
   GENE_ASSOCIATION:YKL067W
200. O-acetylhomoserine (thiol)-lyase: hydrogen sulfide [intracellular] [intracellular] + O-acetyl-L-homoserine [intracellular] [intracellular] <=> acetate [intracellular] [intracellular] + H+ [intracellular] [intracellular] + L-homocysteine [intracellular] [intracellular]
   modifiers: acetate [intracellular] [intracellular], H+ [intracellular] [intracellular], hydrogen sulfide [intracellular] [intracellular], L-homocysteine [intracellular] [intracellular], O-acetyl-L-homoserine [intracellular] [intracellular]
   rate = intracellular * function_200(Keq_r_0783, Vmax_r_0783, intracellular, kmp_s_0369r_0783, kmp_s_0763_br_0783, kmp_s_0917r_0783, kms_s_0805r_0783, kms_s_1117r_0783, s_0369, s_0763_b, s_0805, s_0917, s_1117)
   with Keq_r_0783 = 0.6039, Vmax_r_0783 = 0.624358, kmp_s_0369r_0783 = 0.549, kmp_s_0763_br_0783 = 0.549, kmp_s_0917r_0783 = 0.549, kms_s_0805r_0783 = 0.549, kms_s_1117r_0783 = 0.549
   GENE_ASSOCIATION:YLR303W
201. ornithine carbamoyltransferase: carbamoyl phosphate [intracellular] [intracellular] + ornithine [intracellular] [intracellular] <=> H+ [intracellular] [intracellular] + L-citrulline [intracellular] [intracellular] + phosphate [intracellular] [intracellular]
   modifiers: carbamoyl phosphate [intracellular] [intracellular], H+ [intracellular] [intracellular], L-citrulline [intracellular] [intracellular], ornithine [intracellular] [intracellular], phosphate [intracellular] [intracellular]
   rate = intracellular * function_201(Keq_r_0789, Vmax_r_0789, intracellular, kmp_s_0763_br_0789, kmp_s_0887r_0789, kmp_s_1207r_0789, kms_s_0469r_0789, kms_s_1151r_0789, s_0469, s_0763_b, s_0887, s_1151, s_1207)
   with Keq_r_0789 = 0.6039, Vmax_r_0789 = 0.912336, kmp_s_0763_br_0789 = 0.549, kmp_s_0887r_0789 = 0.549, kmp_s_1207r_0789 = 0.549, kms_s_0469r_0789 = 0.549, kms_s_1151r_0789 = 0.549
   GENE_ASSOCIATION:YJL088W
202. ornithine transacetylase: L-glutamate [intracellular] [intracellular] + N(2)-acetyl-L-ornithine [intracellular] [intracellular] <=> N-acetyl-L-glutamate(2-) [intracellular] [intracellular] + ornithine [intracellular] [intracellular]
   modifiers: L-glutamate [intracellular] [intracellular], N(2)-acetyl-L-ornithine [intracellular] [intracellular], N-acetyl-L-glutamate(2-) [intracellular] [intracellular], ornithine [intracellular] [intracellular]
   rate = intracellular * function_202(Keq_r_0791, Vmax_r_0791, intracellular, kmp_s_1071r_0791, kmp_s_1151r_0791, kms_s_0899r_0791, kms_s_1051r_0791, s_0899, s_1051, s_1071, s_1151)
   with Keq_r_0791 = 1.1, Vmax_r_0791 = 0.58058, kmp_s_1071r_0791 = 0.549, kmp_s_1151r_0791 = 0.549, kms_s_0899r_0791 = 0.549, kms_s_1051r_0791 = 0.549
   GENE_ASSOCIATION:YMR062C
203. orotate phosphoribosyltransferase: 5-O-phosphono-alpha-D-ribofuranosyl diphosphate [intracellular] [intracellular] + orotate [intracellular] [intracellular] <=> diphosphate [intracellular] [intracellular] + orotidine 5'-(dihydrogen phosphate) [intracellular] [intracellular]
   modifiers: 5-O-phosphono-alpha-D-ribofuranosyl diphosphate [intracellular] [intracellular], diphosphate [intracellular] [intracellular], orotate [intracellular] [intracellular], orotidine 5'-(dihydrogen phosphate) [intracellular] [intracellular]
   rate = intracellular * function_203(Keq_r_0793, Vmax_r_0793, intracellular, kmp_s_0605r_0793, kmp_s_1155r_0793, kms_s_0331r_0793, kms_s_1154r_0793, s_0331, s_0605, s_1154, s_1155)
   with Keq_r_0793 = 1.1, Vmax_r_0793 = 0.52591, kmp_s_0605r_0793 = 0.549, kmp_s_1155r_0793 = 0.549, kms_s_0331r_0793 = 0.549, kms_s_1154r_0793 = 0.549
   GENE_ASSOCIATION:(YML106W or YMR271C)
204. orotidine-5'-phosphate decarboxylase: H+ [intracellular] [intracellular] + orotidine 5'-(dihydrogen phosphate) [intracellular] [intracellular] <=> carbon dioxide [intracellular] [intracellular] + UMP [intracellular] [intracellular]
   modifiers: carbon dioxide [intracellular] [intracellular], H+ [intracellular] [intracellular], orotidine 5'-(dihydrogen phosphate) [intracellular] [intracellular], UMP [intracellular] [intracellular]
   rate = intracellular * function_204(Keq_r_0794, Vmax_r_0794, intracellular, kmp_s_0470r_0794, kmp_s_1417r_0794, kms_s_0763_br_0794, kms_s_1155r_0794, s_0470, s_0763_b, s_1155, s_1417)
   with Keq_r_0794 = 2.00364, Vmax_r_0794 = 0.52591, kmp_s_0470r_0794 = 1, kmp_s_1417r_0794 = 0.549, kms_s_0763_br_0794 = 0.549, kms_s_1155r_0794 = 0.549
   GENE_ASSOCIATION:YEL021W
205. phenylalanine transaminase: keto-phenylpyruvate [intracellular] [intracellular] + L-glutamate [intracellular] [intracellular] <=> 2-oxoglutarate [intracellular] [intracellular] + L-phenylalanine [intracellular] [intracellular]
   modifiers: 2-oxoglutarate [intracellular] [intracellular], keto-phenylpyruvate [intracellular] [intracellular], L-glutamate [intracellular] [intracellular], L-phenylalanine [intracellular] [intracellular]
   rate = intracellular * function_205(Keq_r_0825, Vmax_r_0825, intracellular, kmp_s_0185r_0825, kmp_s_0936r_0825, kms_s_0859r_0825, kms_s_0899r_0825, s_0185, s_0859, s_0899, s_0936)
   with Keq_r_0825 = 1.1, Vmax_r_0825 = 0.48895, kmp_s_0185r_0825 = 0.549, kmp_s_0936r_0825 = 0.549, kms_s_0859r_0825 = 0.549, kms_s_0899r_0825 = 0.549
   GENE_ASSOCIATION:(YGL202W or YHR137W)
206. phosphatidylethanolamine methyltransferase: phosphatidylethanolamine [intracellular] [intracellular] + S-adenosyl-L-methionine [intracellular] [intracellular] <=> H+ [intracellular] [intracellular] + phosphatidyl-N-methylethanolamine [intracellular] [intracellular] + S-adenosyl-L-homocysteine [intracellular] [intracellular]
   modifiers: H+ [intracellular] [intracellular], phosphatidyl-N-methylethanolamine [intracellular] [intracellular], phosphatidylethanolamine [intracellular] [intracellular], S-adenosyl-L-homocysteine [intracellular] [intracellular], S-adenosyl-L-methionine [intracellular] [intracellular]
   rate = intracellular * function_206(Keq_r_0831, Vmax_r_0831, intracellular, kmp_s_0763_br_0831, kmp_s_1226r_0831, kmp_s_1290r_0831, kms_s_1233r_0831, kms_s_1293r_0831, s_0763_b, s_1226, s_1233, s_1290, s_1293)
   with Keq_r_0831 = 0.6039, Vmax_r_0831 = 0.0193599, kmp_s_0763_br_0831 = 0.549, kmp_s_1226r_0831 = 0.549, kmp_s_1290r_0831 = 0.549, kms_s_1233r_0831 = 0.549, kms_s_1293r_0831 = 0.549
   GENE_ASSOCIATION:YJR073C or YGR157W
207. phosphatidylinositol synthase: CDP-diacylglycerol [intracellular] [intracellular] + myo-inositol [intracellular] [intracellular] <=> 1-phosphatidyl-1D-myo-inositol [intracellular] [intracellular] + CMP [intracellular] [intracellular] + 2 H+ [intracellular] [intracellular]
   modifiers: 1-phosphatidyl-1D-myo-inositol [intracellular] [intracellular], CDP-diacylglycerol [intracellular] [intracellular], CMP [intracellular] [intracellular], H+ [intracellular] [intracellular], myo-inositol [intracellular] [intracellular]
   rate = intracellular * function_207(Keq_r_0847, Vmax_r_0847, intracellular, kmp_s_0090r_0847, kmp_s_0511r_0847, kmp_s_0763_br_0847, kms_s_0485r_0847, kms_s_1020r_0847, s_0090, s_0485, s_0511, s_0763_b, s_1020)
   with Keq_r_0847 = 0.331541, Vmax_r_0847 = 0.010285, kmp_s_0090r_0847 = 0.549, kmp_s_0511r_0847 = 0.549, kmp_s_0763_br_0847 = 0.549, kms_s_0485r_0847 = 0.549, kms_s_1020r_0847 = 0.549
   GENE_ASSOCIATION:YPR113W
208. phosphatidylserine decarboxylase: phosphatidyl-L-serine [intracellular] [intracellular] <=> carbon dioxide [intracellular] [intracellular] + phosphatidylethanolamine [intracellular] [intracellular]
   modifiers: carbon dioxide [intracellular] [intracellular], phosphatidyl-L-serine [intracellular] [intracellular], phosphatidylethanolamine [intracellular] [intracellular]
   rate = intracellular * function_208(Keq_r_0850, Vmax_r_0850, intracellular, kmp_s_0470r_0850, kmp_s_1233r_0850, kms_s_1219r_0850, s_0470, s_1219, s_1233)
   with Keq_r_0850 = 1.1, Vmax_r_0850 = 0.0109449, kmp_s_0470r_0850 = 1, kmp_s_1233r_0850 = 0.549, kms_s_1219r_0850 = 0.549
   GENE_ASSOCIATION:YNL169C or YGR170W or YGR170W
209. phosphatidylserine synthase: CDP-diacylglycerol [intracellular] [intracellular] + L-serine [intracellular] [intracellular] <=> CMP [intracellular] [intracellular] + 2 H+ [intracellular] [intracellular] + phosphatidyl-L-serine [intracellular] [intracellular]
   modifiers: CDP-diacylglycerol [intracellular] [intracellular], CMP [intracellular] [intracellular], H+ [intracellular] [intracellular], L-serine [intracellular] [intracellular], phosphatidyl-L-serine [intracellular] [intracellular]
   rate = intracellular * function_209(Keq_r_0853, Vmax_r_0853, intracellular, kmp_s_0511r_0853, kmp_s_0763_br_0853, kmp_s_1219r_0853, kms_s_0485r_0853, kms_s_0943r_0853, s_0485, s_0511, s_0763_b, s_0943, s_1219)
   with Keq_r_0853 = 0.331541, Vmax_r_0853 = 0.0266199, kmp_s_0511r_0853 = 0.549, kmp_s_0763_br_0853 = 0.549, kmp_s_1219r_0853 = 0.549, kms_s_0485r_0853 = 0.549, kms_s_0943r_0853 = 0.549
   GENE_ASSOCIATION:YER026C
210. phosphoadenylyl-sulfate reductase (thioredoxin): 3'-phospho-5'-adenylyl sulfate [intracellular] [intracellular] + thioredoxin dithiol [intracellular] [intracellular] <=> adenosine 3',5'-bismonophosphate [intracellular] [intracellular] + 2 H+ [intracellular] [intracellular] + sulphite [intracellular] [intracellular] + thioredoxin disulfide [intracellular] [intracellular]
   modifiers: 3'-phospho-5'-adenylyl sulfate [intracellular] [intracellular], adenosine 3',5'-bismonophosphate [intracellular] [intracellular], H+ [intracellular] [intracellular], sulphite [intracellular] [intracellular], thioredoxin disulfide [intracellular] [intracellular], thioredoxin dithiol [intracellular] [intracellular]
   rate = intracellular * function_210(Keq_r_0856, Vmax_r_0856, intracellular, kmp_s_0397r_0856, kmp_s_0763_br_0856, kmp_s_1349r_0856, kmp_s_1517r_0856, kms_s_0206r_0856, kms_s_1521r_0856, s_0206, s_0397, s_0763_b, s_1349, s_1517, s_1521)
   with Keq_r_0856 = 0.182016, Vmax_r_0856 = 1.07843, kmp_s_0397r_0856 = 0.549, kmp_s_0763_br_0856 = 0.549, kmp_s_1349r_0856 = 0.549, kmp_s_1517r_0856 = 0.549, kms_s_0206r_0856 = 0.549, kms_s_1521r_0856 = 0.549
   GENE_ASSOCIATION:((YGR209C and YPR167C) or (YLR043C and YPR167C))

This is Stanford2013 - Kinetic model of yeast metabolic network (standard) (BioModels BIOMD0000000496).

Organism: Saccharomyces cerevisiae
Publication: PMID 24324546
Annotated as: GO:0008152, GO:1901576

Stanford2013 - Kinetic model of yeast metabolic network (standard)
Large-scale model construction based on a logical layering of data such as reaction fluxes, metabolite concentrations, and kinetic constants.
This model is described in the article:
Systematic construction of kinetic models from genome-scale metabolic networks.
Stanford NJ, Lubitz T, Smallbone K, Klipp E, Mendes P, Liebermeister W.
PLoS ONE 2013; 8(11): e79195
Abstract:
The quantitative effects of environmental and genetic perturbations on metabolism can be studied in silico using kinetic models. We present a strategy for large-scale model construction based on a logical layering of data such as reaction fluxes, metabolite concentrations, and kinetic constants. The resulting models contain realistic standard rate laws and plausible parameters, adhere to the laws of thermodynamics, and reproduce a predefined steady state. These features have not been simultaneously achieved by previous workflows. We demonstrate the advantages and limitations of the workflow by translating the yeast consensus metabolic network into a kinetic model. Despite crudely selected data, the model shows realistic control behaviour, a stable dynamic, and realistic response to perturbations in extracellular glucose concentrations. The paper concludes by outlining how new data can continuously be fed into the workflow and how iterative model building can assist in directing experiments.
[corrections made to the model compared to the paper, optional] (part 8 of 16)